hexacosanoyl-CoA (Homo sapiens): relations recorded in Recon X
The pairs below are inferred automatically from reactions and complexes. Any citations are for those, not for the pair itself.

hexacosanoyl-CoA is produced from Hexacosanoyl Carnitine; cerotate [PMID 15292367]; coenzyme A(4-) [PMID 15292367].
hexacosanoyl-CoA is used to produce ATP(4-) [PMID 15292367]; Hexacosanoyl Carnitine; acetyl-CoA(4-); cerotate [PMID 15292367]; coenzyme A(4-) [PMID 15292367]; hydrogen peroxide [PMID 7876265, 17458872]; tetracosanoyl-CoA.
hexacosanoyl-CoA reacts with (R)-carnitine; Diphosphate [PMID 15292367]; adenosine 5'-monophosphate [PMID 15292367]; coenzyme A(4-).